putrescine--2-oxoglutarate transaminase
Rhea reaction RHEA:12268

Enzyme classification: EC 2.6.1.82, putrescine--2-oxoglutarate transaminase
Equation: putrescine + 2-oxoglutarate = 1-pyrroline + L-glutamate + H2O
Left side:
- putrescine [1,4-butanediammonium]: CHEBI:326268; formula C4H14N2, charge 2; SMILES [NH3+]CCCC[NH3+]
- 2-oxoglutarate [2-oxoglutarate(2−)]: CHEBI:16810; formula C5H4O5, charge -2; SMILES O=C([O-])CCC(=O)C(=O)[O-]
Right side:
- 1-pyrroline [1-pyrrolinium]: CHEBI:36781; formula C4H8N, charge 1; SMILES C1=[NH+]CCC1
- L-glutamate [L-glutamate(1−)]: CHEBI:29985; formula C5H8NO4, charge -1; SMILES [NH3+][C@@H](CCC(=O)[O-])C(=O)[O-]
- H2O [water]: CHEBI:15377; formula H2O, charge 0; SMILES O
Reaction SMILES (left to right): [NH3+]CCCC[NH3+].O=C([O-])CCC(=O)C(=O)[O-]>>C1=[NH+]CCC1.[NH3+][C@@H](CCC(=O)[O-])C(=O)[O-].[H]O[H]
Status: approved, chemically balanced.
Gene Ontology function: GO:0033094 putrescine:2-oxoglutarate transaminase activity
Cross-references: EcoCyc PUTTRANSAM-RXN; MetaCyc PUTTRANSAM-RXN; KEGG R10064
Comment: Multi-step reaction: RHEA:23816 and RHEA:22588

Enzymes curated in Swiss-Prot (47 proteins, 47 organisms):
- Escherichia coli (strain K12): patA, Putrescine aminotransferase (P42588; physiological direction left-to-right; experimental; PMID:12617754, PMID:3510672)
- Citrobacter koseri (strain ATCC BAA-895 / CDC 4225-83 / SGSC4696): patA, Putrescine aminotransferase (A8APX8; physiological direction left-to-right; by sequence model)
- Cronobacter sakazakii (strain ATCC BAA-894) (Enterobacter sakazakii): patA, Putrescine aminotransferase (A7MIU0; physiological direction left-to-right; by sequence model)
- Enterobacter sp. (strain 638): patA, Putrescine aminotransferase (A4WEQ6; physiological direction left-to-right; by sequence model)
- Escherichia coli (strain 55989 / EAEC): patA, Putrescine aminotransferase (B7LH08; physiological direction left-to-right; by sequence model)
- Escherichia coli (strain ATCC 8739 / DSM 1576 / NBRC 3972 / NCIMB 8545 / WDCM 00012 / Crooks): patA, Putrescine aminotransferase (B1IRP4; physiological direction left-to-right; by sequence model)
- Escherichia coli (strain K12 / DH10B): patA, Putrescine aminotransferase (B1XG77; physiological direction left-to-right; by sequence model)
- Escherichia coli (strain K12 / MC4100 / BW2952): patA, Putrescine aminotransferase (C4ZQY9; physiological direction left-to-right; by sequence model)
- Escherichia coli (strain SE11): patA, Putrescine aminotransferase (B6I445; physiological direction left-to-right; by sequence model)
- Escherichia coli (strain SMS-3-5 / SECEC): patA, Putrescine aminotransferase (B1LF65; physiological direction left-to-right; by sequence model)
- Escherichia coli (strain UTI89 / UPEC): patA, Putrescine aminotransferase (Q1R6Q7; physiological direction left-to-right; by sequence model)
- Escherichia coli O127:H6 (strain E2348/69 / EPEC): patA, Putrescine aminotransferase (B7UIY0; physiological direction left-to-right; by sequence model)
- Escherichia coli O139:H28 (strain E24377A / ETEC): patA, Putrescine aminotransferase (A7ZRV6; physiological direction left-to-right; by sequence model)
- Escherichia coli O157:H7: patA, Putrescine aminotransferase (Q8XAN1; physiological direction left-to-right; by sequence model)
- Escherichia coli O157:H7 (strain EC4115 / EHEC): patA, Putrescine aminotransferase (B5YRB3; physiological direction left-to-right; by sequence model)
- Escherichia coli O17:K52:H18 (strain UMN026 / ExPEC): patA, Putrescine aminotransferase (B7ND61; physiological direction left-to-right; by sequence model)
- Escherichia coli O1:K1 / APEC: patA, Putrescine aminotransferase (A1AFZ3; physiological direction left-to-right; by sequence model)
- Escherichia coli O45:K1 (strain S88 / ExPEC): patA, Putrescine aminotransferase (B7MB08; physiological direction left-to-right; by sequence model)
- Escherichia coli O6:H1 (strain CFT073 / ATCC 700928 / UPEC): patA, Putrescine aminotransferase (Q8FDF5; physiological direction left-to-right; by sequence model)
- Escherichia coli O6:K15:H31 (strain 536 / UPEC): patA, Putrescine aminotransferase (Q0TD34; physiological direction left-to-right; by sequence model)
- Escherichia coli O7:K1 (strain IAI39 / ExPEC): patA, Putrescine aminotransferase (B7NJT8; physiological direction left-to-right; by sequence model)
- Escherichia coli O8 (strain IAI1): patA, Putrescine aminotransferase (B7LZM2; physiological direction left-to-right; by sequence model)
- Escherichia coli O81 (strain ED1a): patA, Putrescine aminotransferase (B7N0M2; physiological direction left-to-right; by sequence model)
- Escherichia coli O9:H4 (strain HS): patA, Putrescine aminotransferase (A8A4N0; physiological direction left-to-right; by sequence model)
- Escherichia fergusonii (strain ATCC 35469 / DSM 13698 / CCUG 18766 / IAM 14443 / JCM 21226 / LMG 7866 / NBRC 102419 / NCTC 12128 / CDC 0568-73): patA, Putrescine aminotransferase (B7LQF8; physiological direction left-to-right; by sequence model)
- Klebsiella pneumoniae subsp. pneumoniae (strain ATCC 700721 / MGH 78578): patA, Putrescine aminotransferase (A6TEB2; physiological direction left-to-right; by sequence model)
- Klebsiella variicola (strain 342) (Klebsiella pneumoniae): patA, Putrescine aminotransferase (B5XTY7; physiological direction left-to-right; by sequence model)
- Pectobacterium atrosepticum (strain SCRI 1043 / ATCC BAA-672) (Erwinia carotovora subsp. atroseptica): patA, Putrescine aminotransferase (Q6D6Y6; physiological direction left-to-right; by sequence model)
- Salmonella agona (strain SL483): patA, Putrescine aminotransferase (B5F6B4; physiological direction left-to-right; by sequence model)
- Salmonella arizonae (strain ATCC BAA-731 / CDC346-86 / RSK2980): patA, Putrescine aminotransferase (A9MPU4; physiological direction left-to-right; by sequence model)
- Salmonella choleraesuis (strain SC-B67): patA, Putrescine aminotransferase (Q57JP1; physiological direction left-to-right; by sequence model)
- Salmonella dublin (strain CT_02021853): patA, Putrescine aminotransferase (B5FHV3; physiological direction left-to-right; by sequence model)
- Salmonella enteritidis PT4 (strain P125109): patA, Putrescine aminotransferase (B5QZ53; physiological direction left-to-right; by sequence model)
- Salmonella gallinarum (strain 287/91 / NCTC 13346): patA, Putrescine aminotransferase (B5REH5; physiological direction left-to-right; by sequence model)
- Salmonella heidelberg (strain SL476): patA, Putrescine aminotransferase (B4TIU6; physiological direction left-to-right; by sequence model)
- Salmonella newport (strain SL254): patA, Putrescine aminotransferase (B4T688; physiological direction left-to-right; by sequence model)
- Salmonella paratyphi A (strain AKU_12601): patA, Putrescine aminotransferase (B5BG29; physiological direction left-to-right; by sequence model)
- Salmonella paratyphi A (strain ATCC 9150 / SARB42): patA, Putrescine aminotransferase (Q5PC95; physiological direction left-to-right; by sequence model)
- Salmonella paratyphi B (strain ATCC BAA-1250 / SPB7): patA, Putrescine aminotransferase (A9N5Z8; physiological direction left-to-right; by sequence model)
- Salmonella paratyphi C (strain RKS4594): patA, Putrescine aminotransferase (C0PYZ1; physiological direction left-to-right; by sequence model)
- Salmonella schwarzengrund (strain CVM19633): patA, Putrescine aminotransferase (B4TVV2; physiological direction left-to-right; by sequence model)
- Salmonella typhi: patA, Putrescine aminotransferase (Q8Z3L9; physiological direction left-to-right; by sequence model)
- Salmonella typhimurium (strain LT2 / SGSC1412 / ATCC 700720): patA, Putrescine aminotransferase (Q8ZLX7; physiological direction left-to-right; by sequence model)
- Shigella boydii serotype 4 (strain Sb227): patA, Putrescine aminotransferase (Q31WW1; physiological direction left-to-right; by sequence model)
- Shigella flexneri: patA, Putrescine aminotransferase (Q83JJ8; physiological direction left-to-right; by sequence model)
- Shigella flexneri serotype 5b (strain 8401): patA, Putrescine aminotransferase (Q0T0J2; physiological direction left-to-right; by sequence model)
- Shigella sonnei (strain Ss046): patA, Putrescine aminotransferase (Q3YXH0; physiological direction left-to-right; by sequence model)

Literature: PMID:16023116, PMID:3510672
